# Glycine (JP19/USP)
KEGG drug D00011

Properties:
- Formula: C2H5NO2
- Exact mass: 75.0320
- Mol weight: 75.07

Efficacy:
- Supplement (glycine)

Classification:
- Anatomical Therapeutic Chemical (ATC) classification > B BLOOD AND BLOOD FORMING ORGANS > B05 BLOOD SUBSTITUTES AND PERFUSION SOLUTIONS > B05C IRRIGATING SOLUTIONS > B05CX Other irrigating solutions > B05CX03 Glycine
- Risk category of Japanese OTC drugs > Third-class OTC drugs > Inorganic and organic chemicals > Glycine
- Drugs listed in the Japanese Pharmacopoeia > Chemicals

Comment:
- Same as: C00037
- ATC code: B05CX03
- Product: D00011<US>
- Product (mixture): D04990<JP> D04993<JP>

Cross-references:
- CAS: 56-40-6
- PubChem: 7847079
- ChEBI: 15428
- PDB-CCD: GLY[PDBj]
- LigandBox: D00011
- J-GLOBAL: J1.163K
